Meningeal metastasis in solid tumors
The research progress on meningeal metastasis in solid tumors. Yi Yue, et al. Discov Oncol. 2025 Dec;16(NA). PMC11871263, F1

Mechanism of meningeal metastasis in solid tumors. A EMT can downregulate the expression of E-cadherin in tumor cells, while promoting N-cadherin and vimentin expression, leading to loss of cellular polarity and intercellular connections. This process enhances their migratory capacity through activation of the Wnt/β-catenin signaling pathway; B In the MICs formation process, immune cells and various factors such as physical stress, oxidative stress, etc., eliminate circulating tumor cells derived from the primary tumor. The remaining few cells are then encapsulated by platelets, neutrophils, or tumor stromal cells to form MICs clusters that circulate within the body; C The mechanism by which tumor cells breach the BBB involves cathepsin S, matrix metalloproteinases, and various CAMs. Furthermore, T cells can upregulate the GBP-1 expression in tumor cells to facilitate LM. Additionally, aging can also impact BBB integrity; D The CSF-barrier comprises the arachnoid CSF barrier and the BCB. Bacterial degradation products, activation of C3a receptor on choroid plexus epithelium, and the upregulation of ICAM2 facilitate tumor cell penetration through the CSF; E Distinct organs possess the ability to selectively capture or attract specific subtypes of tumor cells, thereby facilitating organ-specific metastasis. EMT Epithelial-mesenchymal transition, MICs: MIC Metastasis-Initiating Cells, BBB Blood–Brain Barrier, CAMs cell adhesion molecules, GBP-1 guanylic acid binding protein 1, LM Leptomeningeal metastasis, BCB Blood-CSF Barrier, CSF Cerebrospinal Fluid

Candidate Homo sapiens genes, from OCR of the figure and alias matching: CDH2, CDH1, FZR1, CTSA, CTSB, CTSC, CTSD, CTSE, CTSF, CTSG, CTSH, CTSK, CTSL, CTSO, CTSS, CTSV, CTSW, CTSZ, MMP1, MMP2, MMP3, MMP7, MMP8, MMP9, MMP10, MMP11, MMP12, MMP13, MMP14, MMP15, MMP16, MMP17, MMP19, MMP20, MMP21, MMP23B, MMP24, MMP25, MMP26, MMP27, MMP28, HADHA, LGALS1, PIAS1, TMEM132A, TLR4, CALM1, CALM2, CALM3, KRIT1, CAMKMT, CSF2, LAMC2
